ModelSEED model template for human. Each reaction is followed by the functional roles that bring it into a model.

H2O + PPi => 2 Phosphate + H+ (rxn00001; conditional)
  requires: Inorganic pyrophospatase PpaX OR Manganese-dependent inorganic pyrophosphatase (EC 3.6.1.1) OR Inorganic pyrophosphatase (EC 3.6.1.1)
NADPH + O2 + 2 N-(omega)-Hydroxyarginine <=> NADP + 5 H+ + 2 Citrulline + 2 NO (rxn00082; conditional)
  requires: Nitric oxide synthase oxygenase (EC 1.-.-.-)
D-glucose-6-phosphate <=> D-fructose-6-phosphate (rxn00558; conditional)
  requires: Glucose-6-phosphate isomerase, archaeal II (EC 5.3.1.9) OR Glucose-6-phosphate isomerase (EC 5.3.1.9)
ATP + Sedoheptulose7-phosphate <=> ADP + H+ + Sedoheptulose 1,7-bisphosphate (rxn01343; conditional)
  requires: 6-phosphofructokinase (EC 2.7.1.11)
Succinylbenzoyl-CoA => CoA + 1-4-Dihydroxy-2-naphthoate (rxn02898; conditional)
  requires: Naphthoate synthase (EC 4.1.3.36)
4a-Hydroxytetrahydrobiopterin <=> H2O + Dihydrobiopterin (rxn03236; conditional)
  requires: Pterin-4-alpha-carbinolamine dehydratase (EC 4.2.1.96)
NAD + Homoisocitrate <=> NADH + H+ + Oxaloglutarate (rxn03324; conditional)
  requires: Homoisocitrate dehydrogenase (EC 1.1.1.87) OR homoisocitrate dehydrogenase (EC 1.1.1.87)
H+ + Oxaloglutarate => CO2 + 2-Oxoadipate (rxn01420; conditional)
  requires: Homoisocitrate dehydrogenase (EC 1.1.1.87) OR homoisocitrate dehydrogenase (EC 1.1.1.87)
L-2-Aminoadipate => N2-Acetyl-L-aminoadipate (rxn04656; conditional)
  requires: Lysine biosynthesis protein LysX
ATP + N2-Acetyl-L-aminoadipate <=> ADP + N2-Acetyl-L-aminoadipyl-delta-phosphate (rxn04657; conditional)
  requires: Acetylaminoadipate kinase (EC 2.7.2.-)
NADPH + H+ + N2-Acetyl-L-aminoadipyl-delta-phosphate => NADP + Phosphate + N2-Acetyl-L-aminoadipate semialdehyde (rxn04658; conditional)
  requires: N-acetyl-gamma-aminoadipyl-phosphate reductase (EC 1.2.1.-)
L-Glutamate + N2-Acetyl-L-aminoadipate semialdehyde <=> 2-Oxoglutarate + N2-Acetyl-L-lysine (rxn04659; conditional)
  requires: N-acetyl-lysine aminotransferase (EC 2.6.1.-)
H2O + N2-Acetyl-L-lysine <=> Acetate + L-Lysine (rxn04660; conditional)
  requires: N-acetyl-lysine deacetylase (EC 3.5.1.-)
L-Lysine [inside] + H+ [outside] <=> L-Lysine [outside] + H+ [inside] (rxn05305; conditional)
  requires: Transporter, LysE family
Isopentenyldiphosphate + Geranylgeranyl diphosphate => PPi + pendp (rxn05287; conditional)
  requires: Octaprenyl diphosphate synthase (EC 2.5.1.90) OR Solanesyl diphosphate synthase (EC 2.5.1.11) OR Heptaprenyl diphosphate synthase component II (EC 2.5.1.30) OR Heptaprenyl diphosphate synthase component I (EC 2.5.1.30)
Isopentenyldiphosphate + pendp => PPi + all-trans-Hexaprenyl diphosphate (rxn03892; conditional)
  requires: Octaprenyl diphosphate synthase (EC 2.5.1.90) OR Solanesyl diphosphate synthase (EC 2.5.1.11) OR Heptaprenyl diphosphate synthase component II (EC 2.5.1.30) OR Heptaprenyl diphosphate synthase component I (EC 2.5.1.30)
Isopentenyldiphosphate + all-trans-Hexaprenyl diphosphate => PPi + all-trans-Heptaprenyl diphosphate (rxn03891; conditional)
  requires: Octaprenyl diphosphate synthase (EC 2.5.1.90) OR Solanesyl diphosphate synthase (EC 2.5.1.11) OR (Heptaprenyl diphosphate synthase component I (EC 2.5.1.30) AND Heptaprenyl diphosphate synthase component II (EC 2.5.1.30))
NADH + 2-C-methyl-D-erythritol2-4-cyclodiphosphate => H2O + NAD + 1-Hydroxy-2-methyl-2-butenyl 4-diphosphate (rxn05293; conditional)
  requires: 1-hydroxy-2-methyl-2-(E)-butenyl 4-diphosphate synthase (EC 1.17.7.1)
2-Methylbutyryl-CoA + ACP <=> CoA + H+ + 2-methylbutyryl-ACP (rxn05358; conditional)
  requires: Malonyl CoA-acyl carrier protein transacylase (EC 2.3.1.39)
Malonyl-acyl-carrierprotein- + 2-methylbutyryl-ACP => CO2 + ACP + 4-methyl-3-oxo-hexanoyl-ACP (rxn05359; conditional)
  requires: 3-oxoacyl-[acyl-carrier-protein] synthase, KASII (EC 2.3.1.41) AND 3-oxoacyl-[acyl-carrier-protein] synthase, KASIII (EC 2.3.1.41)
NADPH + H+ + 4-methyl-3-oxo-hexanoyl-ACP <=> NADP + 4-methyl-3-hydroxy-hexanoyl-ACP (rxn05360; conditional)
  requires: 3-oxoacyl-[acyl-carrier protein] reductase (EC 1.1.1.100)
Malonyl-acyl-carrierprotein- + 4-methyl-hexanoyl-ACP => CO2 + ACP + 6-methyl-3-oxo-octanoyl-ACP (rxn05363; conditional)
  requires: 3-oxoacyl-[acyl-carrier-protein] synthase, KASII (EC 2.3.1.41) AND 3-oxoacyl-[acyl-carrier-protein] synthase, KASIII (EC 2.3.1.41)
NADPH + H+ + 6-methyl-3-oxo-octanoyl-ACP <=> NADP + 6-methyl-3-hydroxy-octanoyl-ACP (rxn05364; conditional)
  requires: 3-oxoacyl-[acyl-carrier protein] reductase (EC 1.1.1.100)
Malonyl-acyl-carrierprotein- + 6-methyl-octanoyl-ACP => CO2 + ACP + 8-methyl-3-oxo-decanoyl-ACP (rxn05367; conditional)
  requires: 3-oxoacyl-[acyl-carrier-protein] synthase, KASII (EC 2.3.1.41) AND 3-oxoacyl-[acyl-carrier-protein] synthase, KASIII (EC 2.3.1.41)
NADPH + H+ + 8-methyl-3-oxo-decanoyl-ACP <=> NADP + 8-methyl-3-hydroxy-decanoyl-ACP (rxn05368; conditional)
  requires: 3-oxoacyl-[acyl-carrier protein] reductase (EC 1.1.1.100)
Malonyl-acyl-carrierprotein- + 8-methyl-decanoyl-ACP => CO2 + ACP + 10-methyl-3-oxo-dodecanoyl-ACP (rxn05371; conditional)
  requires: 3-oxoacyl-[acyl-carrier-protein] synthase, KASII (EC 2.3.1.41) AND 3-oxoacyl-[acyl-carrier-protein] synthase, KASIII (EC 2.3.1.41)
NADPH + H+ + 10-methyl-3-oxo-dodecanoyl-ACP <=> NADP + 10-methyl-3-hydroxy-dodecanoyl-ACP (rxn05372; conditional)
  requires: 3-oxoacyl-[acyl-carrier protein] reductase (EC 1.1.1.100)
Malonyl-acyl-carrierprotein- + 10-methyl-dodecanoyl-ACP => CO2 + ACP + 12-methyl-3-oxo-tetra-decanoyl-ACP (rxn05375; conditional)
  requires: 3-oxoacyl-[acyl-carrier-protein] synthase, KASII (EC 2.3.1.41) AND 3-oxoacyl-[acyl-carrier-protein] synthase, KASIII (EC 2.3.1.41)
NADPH + H+ + 12-methyl-3-oxo-tetra-decanoyl-ACP <=> NADP + 12-methyl-3-hydroxy-tetra-decanoyl-ACP (rxn05376; conditional)
  requires: 3-oxoacyl-[acyl-carrier protein] reductase (EC 1.1.1.100)
Malonyl-acyl-carrierprotein- + 12-methyl-tetra-decanoyl-ACP => CO2 + ACP + 14-methyl-3-oxo-hexa-decanoyl-ACP (rxn05379; conditional)
  requires: 3-oxoacyl-[acyl-carrier-protein] synthase, KASII (EC 2.3.1.41) AND 3-oxoacyl-[acyl-carrier-protein] synthase, KASIII (EC 2.3.1.41)
NADPH + H+ + 14-methyl-3-oxo-hexa-decanoyl-ACP <=> NADP + 14-methyl-3-hydroxy-hexa-decanoyl-ACP (rxn05380; conditional)
  requires: 3-oxoacyl-[acyl-carrier protein] reductase (EC 1.1.1.100)
Isovaleryl-CoA + ACP <=> CoA + H+ + isovaleryl-ACP (rxn05383; conditional)
  requires: Malonyl CoA-acyl carrier protein transacylase (EC 2.3.1.39)
Malonyl-acyl-carrierprotein- + isovaleryl-ACP => CO2 + ACP + 5-methyl-3-oxo-hexanoyl-ACP (rxn05384; conditional)
  requires: 3-oxoacyl-[acyl-carrier-protein] synthase, KASII (EC 2.3.1.41) AND 3-oxoacyl-[acyl-carrier-protein] synthase, KASIII (EC 2.3.1.41)
NADPH + H+ + 5-methyl-3-oxo-hexanoyl-ACP <=> NADP + 5-methyl-3-hydroxy-hexanoyl-ACP (rxn05385; conditional)
  requires: 3-oxoacyl-[acyl-carrier protein] reductase (EC 1.1.1.100)
Malonyl-acyl-carrierprotein- + 5-methyl-hexanoyl-ACP => CO2 + ACP + 7-methyl-3-oxo-octanoyl-ACP (rxn05388; conditional)
  requires: 3-oxoacyl-[acyl-carrier-protein] synthase, KASII (EC 2.3.1.41) AND 3-oxoacyl-[acyl-carrier-protein] synthase, KASIII (EC 2.3.1.41)
NADPH + H+ + 7-methyl-3-oxo-octanoyl-ACP <=> NADP + 7-methyl-3-hydroxy-octanoyl-ACP (rxn05389; conditional)
  requires: 3-oxoacyl-[acyl-carrier protein] reductase (EC 1.1.1.100)
Malonyl-acyl-carrierprotein- + 7-methyl-octanoyl-ACP => CO2 + ACP + 9-methyl-3-oxo-decanoyl-ACP (rxn05392; conditional)
  requires: 3-oxoacyl-[acyl-carrier-protein] synthase, KASII (EC 2.3.1.41) AND 3-oxoacyl-[acyl-carrier-protein] synthase, KASIII (EC 2.3.1.41)
NADPH + H+ + 9-methyl-3-oxo-decanoyl-ACP <=> NADP + 9-methyl-3-hydroxy-decanoyl-ACP (rxn05393; conditional)
  requires: 3-oxoacyl-[acyl-carrier protein] reductase (EC 1.1.1.100)
Malonyl-acyl-carrierprotein- + 9-methyl-decanoyl-ACP => CO2 + ACP + 11-methyl-3-oxo-dodecanoyl-ACP (rxn05396; conditional)
  requires: 3-oxoacyl-[acyl-carrier-protein] synthase, KASII (EC 2.3.1.41) AND 3-oxoacyl-[acyl-carrier-protein] synthase, KASIII (EC 2.3.1.41)
NADPH + H+ + 11-methyl-3-oxo-dodecanoyl-ACP <=> NADP + 11-methyl-3-hydroxy-dodecanoyl-ACP (rxn05397; conditional)
  requires: 3-oxoacyl-[acyl-carrier protein] reductase (EC 1.1.1.100)
Malonyl-acyl-carrierprotein- + 11-methyl-dodecanoyl-ACP => CO2 + ACP + 13-methyl-3-oxo-tetra-decanoyl-ACP (rxn05400; conditional)
  requires: 3-oxoacyl-[acyl-carrier-protein] synthase, KASII (EC 2.3.1.41) AND 3-oxoacyl-[acyl-carrier-protein] synthase, KASIII (EC 2.3.1.41)
NADPH + H+ + 13-methyl-3-oxo-tetra-decanoyl-ACP <=> NADP + 13-methyl-3-hydroxy-tetra-decanoyl-ACP (rxn05401; conditional)
  requires: 3-oxoacyl-[acyl-carrier protein] reductase (EC 1.1.1.100)
Malonyl-acyl-carrierprotein- + 13-methyl-tetra-decanoyl-ACP => CO2 + ACP + 15-methyl-3-oxo-hexa-decanoyl-ACP (rxn05404; conditional)
  requires: 3-oxoacyl-[acyl-carrier-protein] synthase, KASII (EC 2.3.1.41) AND 3-oxoacyl-[acyl-carrier-protein] synthase, KASIII (EC 2.3.1.41)
NADPH + H+ + 15-methyl-3-oxo-hexa-decanoyl-ACP <=> NADP + 15-methyl-3-hydroxy-hexa-decanoyl-ACP (rxn05405; conditional)
  requires: 3-oxoacyl-[acyl-carrier protein] reductase (EC 1.1.1.100)
Isobutyryl-CoA + ACP <=> CoA + H+ + isobutyryl-ACP (rxn05408; conditional)
  requires: Malonyl CoA-acyl carrier protein transacylase (EC 2.3.1.39)
Malonyl-acyl-carrierprotein- + isobutyryl-ACP => CO2 + ACP + 4-methyl-3-oxo-pentanoyl-ACP (rxn05409; conditional)
  requires: 3-oxoacyl-[acyl-carrier-protein] synthase, KASII (EC 2.3.1.41) AND 3-oxoacyl-[acyl-carrier-protein] synthase, KASIII (EC 2.3.1.41)
NADPH + H+ + 4-methyl-3-oxo-pentanoyl-ACP <=> NADP + 4-methyl-3-hydroxy-pentanoyl-ACP (rxn05410; conditional)
  requires: 3-oxoacyl-[acyl-carrier protein] reductase (EC 1.1.1.100)
Malonyl-acyl-carrierprotein- + 4-methyl-pentanoyl-ACP => CO2 + ACP + 6-methyl-3-oxo-heptanoyl-ACP (rxn05413; conditional)
  requires: 3-oxoacyl-[acyl-carrier-protein] synthase, KASII (EC 2.3.1.41) AND 3-oxoacyl-[acyl-carrier-protein] synthase, KASIII (EC 2.3.1.41)
NADPH + H+ + 6-methyl-3-oxo-heptanoyl-ACP <=> NADP + 6-methyl-3-hydroxy-heptanoyl-ACP (rxn05414; conditional)
  requires: 3-oxoacyl-[acyl-carrier protein] reductase (EC 1.1.1.100)
Malonyl-acyl-carrierprotein- + 6-methyl-heptanoyl-ACP => CO2 + ACP + 8-methyl-3-oxo-nonanoyl-ACP (rxn05417; conditional)
  requires: 3-oxoacyl-[acyl-carrier-protein] synthase, KASII (EC 2.3.1.41) AND 3-oxoacyl-[acyl-carrier-protein] synthase, KASIII (EC 2.3.1.41)
NADPH + H+ + 8-methyl-3-oxo-nonanoyl-ACP <=> NADP + 8-methyl-3-hydroxy-nonanoyl-ACP (rxn05418; conditional)
  requires: 3-oxoacyl-[acyl-carrier protein] reductase (EC 1.1.1.100)
Malonyl-acyl-carrierprotein- + 8-methyl-nonanoyl-ACP => CO2 + ACP + 10-methyl-3-oxo-undecanoyl-ACP (rxn05421; conditional)
  requires: 3-oxoacyl-[acyl-carrier-protein] synthase, KASII (EC 2.3.1.41) AND 3-oxoacyl-[acyl-carrier-protein] synthase, KASIII (EC 2.3.1.41)
NADPH + H+ + 10-methyl-3-oxo-undecanoyl-ACP <=> NADP + 10-methyl-3-hydroxy-undecanoyl-ACP (rxn05422; conditional)
  requires: 3-oxoacyl-[acyl-carrier protein] reductase (EC 1.1.1.100)
Malonyl-acyl-carrierprotein- + 10-methyl-undecanoyl-ACP => CO2 + ACP + 12-methyl-3-oxo-tridecanoyl-ACP (rxn05425; conditional)
  requires: 3-oxoacyl-[acyl-carrier-protein] synthase, KASII (EC 2.3.1.41) AND 3-oxoacyl-[acyl-carrier-protein] synthase, KASIII (EC 2.3.1.41)
NADPH + H+ + 12-methyl-3-oxo-tridecanoyl-ACP <=> NADP + 12-methyl-3-hydroxy-tridecanoyl-ACP (rxn05426; conditional)
  requires: 3-oxoacyl-[acyl-carrier protein] reductase (EC 1.1.1.100)
Malonyl-acyl-carrierprotein- + 12-methyl-tridecanoyl-ACP => CO2 + ACP + 14-methyl-3-oxo-pentadecanoyl-ACP (rxn05429; conditional)
  requires: 3-oxoacyl-[acyl-carrier-protein] synthase, KASII (EC 2.3.1.41) AND 3-oxoacyl-[acyl-carrier-protein] synthase, KASIII (EC 2.3.1.41)
NADPH + H+ + 14-methyl-3-oxo-pentadecanoyl-ACP <=> NADP + 14-methyl-3-hydroxy-pentadecanoyl-ACP (rxn05430; conditional)
  requires: 3-oxoacyl-[acyl-carrier protein] reductase (EC 1.1.1.100)
CoA + 2 H+ + 12-methyl-tetra-decanoyl-ACP <=> fa4coa + ACP (rxn05451; conditional)
  requires: Malonyl CoA-acyl carrier protein transacylase (EC 2.3.1.39)
fa4coa + 1-anteisopentadecanoyl-sn-glycerol 3-phosphate => CoA + H+ + 1,2-dianteisopentadecanoyl-sn-glycerol 3-phosphate (rxn10218; conditional)
  requires: 1-acyl-sn-glycerol-3-phosphate acyltransferase (EC 2.3.1.51)
CTP + 1,2-dianteisopentadecanoyl-sn-glycerol 3-phosphate <=> PPi + CDP-1,2-dianteisopentadecanoylglycerol (rxn10224; conditional)
  requires: Phosphatidate cytidylyltransferase (EC 2.7.7.41)
L-Serine + CDP-1,2-dianteisopentadecanoylglycerol => CMP + 2 H+ + Dianteisopentadecanoylphosphatidylserine (rxn10230; conditional)
  requires: CDP-diacylglycerol--serine O-phosphatidyltransferase (EC 2.7.8.8)
CoA + 2 H+ + 14-methyl-hexa-decanoyl-ACP <=> fa12coa + ACP (rxn05452; conditional)
  requires: Malonyl CoA-acyl carrier protein transacylase (EC 2.3.1.39)
fa12coa + 1-anteisoheptadecanoyl-sn-glycerol 3-phosphate => CoA + H+ + 1,2-dianteisoheptadecanoyl-sn-glycerol 3-phosphate (rxn10215; conditional)
  requires: 1-acyl-sn-glycerol-3-phosphate acyltransferase (EC 2.3.1.51)
CTP + 1,2-dianteisoheptadecanoyl-sn-glycerol 3-phosphate <=> PPi + CDP-1,2-dianteisoheptadecanoylglycerol (rxn10221; conditional)
  requires: Phosphatidate cytidylyltransferase (EC 2.7.7.41)
L-Serine + CDP-1,2-dianteisoheptadecanoylglycerol => CMP + 2 H+ + Dianteisoheptadecanoylphosphatidylserine (rxn10227; conditional)
  requires: CDP-diacylglycerol--serine O-phosphatidyltransferase (EC 2.7.8.8)
CoA + 2 H+ + 13-methyl-tetra-decanoyl-ACP <=> fa3coa + ACP (rxn05453; conditional)
  requires: Malonyl CoA-acyl carrier protein transacylase (EC 2.3.1.39)
fa3coa + 1-isopentadecanoyl-sn-glycerol 3-phosphate => CoA + H+ + 1,2-diisopentadecanoyl-sn-glycerol 3-phosphate (rxn10217; conditional)
  requires: 1-acyl-sn-glycerol-3-phosphate acyltransferase (EC 2.3.1.51)
CTP + 1,2-diisopentadecanoyl-sn-glycerol 3-phosphate <=> PPi + CDP-1,2-diisopentadecanoylglycerol (rxn10223; conditional)
  requires: Phosphatidate cytidylyltransferase (EC 2.7.7.41)
L-Serine + CDP-1,2-diisopentadecanoylglycerol => CMP + 2 H+ + Diisopentadecanoylphosphatidylserine (rxn10229; conditional)
  requires: CDP-diacylglycerol--serine O-phosphatidyltransferase (EC 2.7.8.8)
CoA + 2 H+ + 15-methyl-hexa-decanoyl-ACP <=> fa11coa + ACP (rxn05454; conditional)
  requires: Malonyl CoA-acyl carrier protein transacylase (EC 2.3.1.39)
fa11coa + 1-isoheptadecanoyl-sn-glycerol 3-phosphate => CoA + H+ + 1,2-diisoheptadecanoyl-sn-glycerol 3-phosphate (rxn10214; conditional)
  requires: 1-acyl-sn-glycerol-3-phosphate acyltransferase (EC 2.3.1.51)
CTP + 1,2-diisoheptadecanoyl-sn-glycerol 3-phosphate <=> PPi + CDP-1,2-diisoheptadecanoylglycerol (rxn10220; conditional)
  requires: Phosphatidate cytidylyltransferase (EC 2.7.7.41)
L-Serine + CDP-1,2-diisoheptadecanoylglycerol => CMP + 2 H+ + Diisoheptadecanoylphosphatidylserine (rxn10226; conditional)
  requires: CDP-diacylglycerol--serine O-phosphatidyltransferase (EC 2.7.8.8)
CoA + 2 H+ + 12-methyl-tridecanoyl-ACP <=> fa1coa + ACP (rxn05455; conditional)
  requires: Malonyl CoA-acyl carrier protein transacylase (EC 2.3.1.39)
fa1coa + 1-isotetradecanoyl-sn-glycerol 3-phosphate => CoA + H+ + 1,2-diisotetradecanoyl-sn-glycerol 3-phosphate (rxn10216; conditional)
  requires: 1-acyl-sn-glycerol-3-phosphate acyltransferase (EC 2.3.1.51)
CTP + 1,2-diisotetradecanoyl-sn-glycerol 3-phosphate <=> PPi + CDP-1,2-diisotetradecanoylglycerol (rxn10222; conditional)
  requires: Phosphatidate cytidylyltransferase (EC 2.7.7.41)
L-Serine + CDP-1,2-diisotetradecanoylglycerol => CMP + 2 H+ + Diisotetradecanoylphosphatidylserine (rxn10228; conditional)
  requires: CDP-diacylglycerol--serine O-phosphatidyltransferase (EC 2.7.8.8)
CoA + 2 H+ + 14-methyl-pentadecanoyl-ACP <=> fa6coa + ACP (rxn05456; conditional)
  requires: Malonyl CoA-acyl carrier protein transacylase (EC 2.3.1.39)
fa6coa + 1-isohexadecanoyl-sn-glycerol 3-phosphate => CoA + H+ + 1,2-diisohexadecanoyl-sn-glycerol 3-phosphate (rxn10219; conditional)
  requires: 1-acyl-sn-glycerol-3-phosphate acyltransferase (EC 2.3.1.51)
CTP + 1,2-diisohexadecanoyl-sn-glycerol 3-phosphate <=> PPi + CDP-1,2-diisohexadecanoylglycerol (rxn10225; conditional)
  requires: Phosphatidate cytidylyltransferase (EC 2.7.7.41)
L-Serine + CDP-1,2-diisohexadecanoylglycerol => CMP + 2 H+ + Diisohexadecanoylphosphatidylserine (rxn10231; conditional)
  requires: CDP-diacylglycerol--serine O-phosphatidyltransferase (EC 2.7.8.8)
CoA + Myristoyl-ACP <=> Myristoyl-CoA + ACP (rxn05457; conditional)
  requires: Malonyl CoA-acyl carrier protein transacylase (EC 2.3.1.39)
H+ + Myristoyl-CoA + 1-tetradecanoyl-sn-glycerol 3-phosphate => CoA + 1,2-ditetradecanoyl-sn-glycerol 3-phosphate (rxn10212; conditional)
  requires: 1-acyl-sn-glycerol-3-phosphate acyltransferase (EC 2.3.1.51)
CTP + 1,2-ditetradecanoyl-sn-glycerol 3-phosphate <=> PPi + CDP-1,2-ditetradecanoylglycerol (rxn08307; conditional)
  requires: Phosphatidate cytidylyltransferase (EC 2.7.7.41)
Glycerol-3-phosphate + CDP-1,2-ditetradecanoylglycerol <=> CMP + Phosphatidylglycerophosphate ditetradecanoyl (rxn09109; conditional)
  requires: CDP-diacylglycerol--glycerol-3-phosphate 3-phosphatidyltransferase (EC 2.7.8.5)
CoA + H+ + Octodecanoyl-ACP <=> strcoa + ACP (rxn05459; conditional)
  requires: Malonyl CoA-acyl carrier protein transacylase (EC 2.3.1.39)
H+ + strcoa + 1-octadecanoyl-sn-glycerol 3-phosphate => CoA + 1,2-dioctadecanoyl-sn-glycerol 3-phosphate (rxn10213; conditional)
  requires: 1-acyl-sn-glycerol-3-phosphate acyltransferase (EC 2.3.1.51)
CTP + 1,2-dioctadecanoyl-sn-glycerol 3-phosphate <=> PPi + CDP-1,2-dioctadecanoylglycerol (rxn08311; conditional)
  requires: Phosphatidate cytidylyltransferase (EC 2.7.7.41)
Glycerol-3-phosphate + CDP-1,2-dioctadecanoylglycerol <=> CMP + Phosphatidylglycerophosphate dioctadecanoyl (rxn09113; conditional)
  requires: CDP-diacylglycerol--glycerol-3-phosphate 3-phosphatidyltransferase (EC 2.7.8.5)
hexadecanoyl-acp + Malonyl-acyl-carrierprotein- => CO2 + ACP + 3-Oxooctodecanoyl-ACP (rxn05460; conditional)
  requires: 3-oxoacyl-[acyl-carrier-protein] synthase, KASII (EC 2.3.1.41) AND 3-oxoacyl-[acyl-carrier-protein] synthase, KASIII (EC 2.3.1.41)
NADPH + H+ + 3-Oxooctodecanoyl-ACP <=> NADP + 3-Hydroxyoctodecanoyl-ACP (rxn05461; conditional)
  requires: 3-oxoacyl-[acyl-carrier protein] reductase (EC 1.1.1.100)
Phosphoenolpyruvate [inside] + D-Mannitol [outside] <=> Pyruvate [inside] + D-mannitol, 1-(dihydrogenphosphate) [inside] (rxn05617; conditional)
  requires: PTS system, mannitol-specific IIC component (EC 2.7.1.69) AND PTS system, mannitol-specific IIB component (EC 2.7.1.69) AND Phosphoenolpyruvate-protein phosphotransferase of PTS system (EC 2.7.3.9) AND Phosphocarrier protein of PTS system AND PTS system, mannitol-specific IIA component (EC 2.7.1.69)
H2O + Cystathionine => NH3 + Pyruvate + Homocysteine (rxn00950; conditional)
  requires: Cystathionine beta-lyase (EC 4.4.1.8) OR Cystathionine beta-lyase, type II (EC 4.4.1.8)
L-Lactate + Menaquinone 8 => Pyruvate + Menaquinol 8 (rxn08793; conditional)
  requires: L-lactate dehydrogenase (EC 1.1.1.27)
Fumarate + Menaquinol 8 <=> Succinate + Menaquinone 8 (rxn08527; conditional)
  requires: Succinate dehydrogenase flavoprotein subunit (EC 1.3.99.1) OR (Fumarate reductase flavoprotein subunit (EC 1.3.99.1) AND Fumarate reductase subunit D AND Succinate dehydrogenase hydrophobic membrane anchor protein AND Succinate dehydrogenase cytochrome b558 subunit AND Succinate dehydrogenase cytochrome b-556 subunit AND Fumarate reductase subunit C) OR (Succinate dehydrogenase flavoprotein subunit (EC 1.3.99.1) AND Succinate dehydrogenase iron-sulfur protein (EC 1.3.99.1))
UDP-N-acetylglucosamine + Undecaprenylphosphate <=> UMP + Undecaprenyl diphospho N-acetyl-glucosamine (rxn08040; conditional)
  requires: Undecaprenyl-phosphate N-acetylglucosaminyl 1-phosphate transferase (EC 2.7.8.-)
UDP-N-acetyl-D-mannosamine + Undecaprenyl diphospho N-acetyl-glucosamine <=> UDP + H+ + N-Acetyl-beta-D-mannosaminyl-1,4-N-acetyl-D- glucosaminyldiphosphoundecaprenol (rxn03852; conditional)
  requires: N-acetylmannosaminyltransferase (EC 2.4.1.187)
H+ + Dodecanoyl-ACP + 1-dodecanoyl-sn-glycerol 3-phosphate => ACP + 1,2-didodecanoyl-sn-glycerol 3-phosphate (rxn08083; conditional)
  requires: 1-acyl-sn-glycerol-3-phosphate acyltransferase (EC 2.3.1.51)
CTP + 1,2-didodecanoyl-sn-glycerol 3-phosphate <=> PPi + CDP-1,2-didodecanoylglycerol (rxn08306; conditional)
  requires: Phosphatidate cytidylyltransferase (EC 2.7.7.41)
Glycerol-3-phosphate + CDP-1,2-didodecanoylglycerol <=> CMP + Phosphatidylglycerophosphate didodecanoyl (rxn09108; conditional)
  requires: CDP-diacylglycerol--glycerol-3-phosphate 3-phosphatidyltransferase (EC 2.7.8.5)
H+ + Myristoyl-ACP + 1-tetradecanoyl-sn-glycerol 3-phosphate => ACP + 1,2-ditetradecanoyl-sn-glycerol 3-phosphate (rxn08084; conditional)
  requires: 1-acyl-sn-glycerol-3-phosphate acyltransferase (EC 2.3.1.51)
H+ + Tetradecenoyl-ACP + 1-tetradec-7-enoyl-sn-glycerol 3-phosphate => ACP + 1,2-ditetradec-7-enoyl-sn-glycerol 3-phosphate (rxn08085; conditional)
  requires: 1-acyl-sn-glycerol-3-phosphate acyltransferase (EC 2.3.1.51)
CTP + 1,2-ditetradec-7-enoyl-sn-glycerol 3-phosphate <=> PPi + CDP-1,2-ditetradec-7-enoylglycerol (rxn08308; conditional)
  requires: Phosphatidate cytidylyltransferase (EC 2.7.7.41)
Glycerol-3-phosphate + CDP-1,2-ditetradec-7-enoylglycerol <=> CMP + Phosphatidylglycerophosphate ditetradec-7-enoyl (rxn09110; conditional)
  requires: CDP-diacylglycerol--glycerol-3-phosphate 3-phosphatidyltransferase (EC 2.7.8.5)
H+ + Palmitoyl-ACP + 1-hexadecanoyl-sn-glycerol 3-phosphate => ACP + 1,2-dihexadecanoyl-sn-glycerol 3-phosphate (rxn08086; conditional)
  requires: 1-acyl-sn-glycerol-3-phosphate acyltransferase (EC 2.3.1.51)
CTP + 1,2-dihexadecanoyl-sn-glycerol 3-phosphate <=> PPi + CDP-1,2-dihexadecanoylglycerol (rxn08309; conditional)
  requires: Phosphatidate cytidylyltransferase (EC 2.7.7.41)
Glycerol-3-phosphate + CDP-1,2-dihexadecanoylglycerol <=> CMP + Phosphatidylglycerophosphate dihexadecanoyl (rxn09111; conditional)
  requires: CDP-diacylglycerol--glycerol-3-phosphate 3-phosphatidyltransferase (EC 2.7.8.5)
H+ + Hexadecenoyl-ACP + 1-hexadec-9-enoyl-sn-glycerol 3-phosphate => ACP + 1,2-dihexadec-9-enoyl-sn-glycerol 3-phosphate (rxn08087; conditional)
  requires: 1-acyl-sn-glycerol-3-phosphate acyltransferase (EC 2.3.1.51)
CTP + 1,2-dihexadec-9-enoyl-sn-glycerol 3-phosphate <=> PPi + CDP-1,2-dihexadec-9-enoylglycerol (rxn08310; conditional)
  requires: Phosphatidate cytidylyltransferase (EC 2.7.7.41)
Glycerol-3-phosphate + CDP-1,2-dihexadec-9-enoylglycerol <=> CMP + Phosphatidylglycerophosphate dihexadec-9-enoyl (rxn09112; conditional)
  requires: CDP-diacylglycerol--glycerol-3-phosphate 3-phosphatidyltransferase (EC 2.7.8.5)
2 H+ + Octadecanoyl-ACP + 1-octadecanoyl-sn-glycerol 3-phosphate => ACP + 1,2-dioctadecanoyl-sn-glycerol 3-phosphate (rxn08088; conditional)
  requires: 1-acyl-sn-glycerol-3-phosphate acyltransferase (EC 2.3.1.51)
H+ + Octadecenoyl-ACP + 1-octadec-11-enoyl-sn-glycerol 3-phosphate => ACP + 1,2-dioctadec-11-enoyl-sn-glycerol 3-phosphate (rxn08089; conditional)
  requires: 1-acyl-sn-glycerol-3-phosphate acyltransferase (EC 2.3.1.51)
CTP + 1,2-dioctadec-11-enoyl-sn-glycerol 3-phosphate <=> PPi + CDP-1,2-dioctadec-11-enoylglycerol (rxn08312; conditional)
  requires: Phosphatidate cytidylyltransferase (EC 2.7.7.41)
Glycerol-3-phosphate + CDP-1,2-dioctadec-11-enoylglycerol <=> CMP + Phosphatidylglycerophosphate dioctadec-11-enoyl (rxn09114; conditional)
  requires: CDP-diacylglycerol--glycerol-3-phosphate 3-phosphatidyltransferase (EC 2.7.8.5)
ADP-L-glycero-D-manno-heptose + heptosyl-kdo2-lipidA <=> ADP + H+ + heptosyl-heptosyl-kdo2-lipidA (rxn08711; conditional)
  requires: ADP-heptose--lipooligosaccharide heptosyltransferase II (EC 2.4.1.-)
L-Lactate + Ubiquinone-8 => Pyruvate + Ubiquinol-8 (rxn08792; conditional)
  requires: L-lactate dehydrogenase (EC 1.1.1.27)
Succinate + Ubiquinone-8 <=> Fumarate + Ubiquinol-8 (rxn09272; conditional)
  requires: Succinate dehydrogenase flavoprotein subunit (EC 1.3.99.1) OR (Fumarate reductase flavoprotein subunit (EC 1.3.99.1) AND Fumarate reductase subunit D AND Succinate dehydrogenase hydrophobic membrane anchor protein AND Succinate dehydrogenase cytochrome b558 subunit AND Succinate dehydrogenase cytochrome b-556 subunit AND Fumarate reductase subunit C) OR (Succinate dehydrogenase flavoprotein subunit (EC 1.3.99.1) AND Succinate dehydrogenase iron-sulfur protein (EC 1.3.99.1))
Fumarate + 2-Demethylmenaquinol 8 <=> Succinate + 2-Demethylmenaquinone 8 (rxn08528; conditional)
  requires: Succinate dehydrogenase flavoprotein subunit (EC 1.3.99.1) OR (Fumarate reductase flavoprotein subunit (EC 1.3.99.1) AND Fumarate reductase subunit D AND Succinate dehydrogenase hydrophobic membrane anchor protein AND Succinate dehydrogenase cytochrome b558 subunit AND Succinate dehydrogenase cytochrome b-556 subunit AND Fumarate reductase subunit C) OR (Succinate dehydrogenase flavoprotein subunit (EC 1.3.99.1) AND Succinate dehydrogenase iron-sulfur protein (EC 1.3.99.1))
Acetyl-CoA + dTDP-4-amino-4,6-dideoxy-D-glucose => CoA + H+ + dTDP-4-acetamido-4,6-dideoxy-D-galactose (rxn09289; conditional)
  requires: Lipopolysaccharide biosynthesis protein RffC
H2O2 + trdrd => 2 H2O + trdox (rxn09296; conditional)
  requires: Thioredoxin
dATP + GMP <=> GDP + dADP (rxn09562; conditional)
  requires: Guanylate kinase (EC 2.7.4.8)
3 H2O + Arabinan => 3 L-Arabinose (rxn09988; conditional)
  requires: Alpha-N-arabinofuranosidase (EC 3.2.1.55) OR Alpha-N-arabinofuranosidase 2 (EC 3.2.1.55)

The pathway above is Experimental Subsystems. (part 1 of 2)